One subsystem of iDPM21RW: Model of Dolosigranulum pigrum 83VPs KB5 (BioModels MODEL2012220003), a genome-scale metabolic model of Dolosigranulum pigrum: 1 reaction and 2 genes.

- 2 Acetyl-CoA <-> Acetoacetyl-CoA + Coenzyme A in the cytosol. Acetyl-CoA C-acetyltransferase (EC 2.3.1.9), encoded by WP_143333054.1 or WP_143333907.1.

Subsystem: Synthesis and degradation of ketone bodies - Dolosigranulum pigrum